Activation, LXR leads to Activation, SCD-1
Key event relationship 176, AOP-Wiki
Upstream event: Activation, LXR
Downstream event: Activation, SCD-1

Part of:
- LXR activation leading to hepatic steatosis (AOP 34)